Causal activity model. Organism: Mus musculus.

1. activity of Pcdha9 [sequence orthology: PMID 29477871]
   occurs in: colon [PMID 29477871]
2. activity of Pcdha9 [direct assay: PMID 29477871]
   occurs in: stomach [PMID 29477871]
3. activity of Pcdha9 [direct assay: PMID 29477871]
   occurs in: intestine mucosa [PMID 29477871]
4. activity of Pcdha9 [direct assay: PMID 29477871]
   occurs in: intestine muscularis [PMID 29477871]
5. activity of Pcdha9 [sequence orthology: PMID 29477871]
   is causally upstream of or within cell population proliferation [sequence orthology: PMID 29477871]
6. activity of Pcdha9 [sequence orthology: PMID 29477871]
   is causally upstream of or within cell migration [sequence orthology: PMID 29477871]
7. activity of Pcdha9 [sequence orthology: PMID 29477871]
   is causally upstream of or within apoptotic process [sequence orthology: PMID 29477871]

Gene products: Pcdha9

Model: Pcdha9 mouse PMID:29477871